Relations of Homo sapiens CLASRP in Comparative Toxicogenomics Database, through Pathway Commons
This database curates links between chemicals and genes. Its gene-to-gene pairs are inferred by rule, often only because both genes are linked to the same chemical, so the cited papers may not show a direct effect.

CLASRP has its expression controlled by PPARA [PMID 19710929].
CLASRP is affected by (-)-epigallocatechin 3-gallate [PMID 22079256]; CGP 52608 [PMID 28238834]; FR900359 [PMID 37730182]; N(alpha)-methyl-L-tryptophan [PMID 31054353]; acrolein [PMID 32699268, 32845096]; alpha-pinene [PMID 32699268]; cisplatin [PMID 27594783]; cobalt dichloride [PMID 19376846]; coumarin [PMID 35688186]; doxorubicin [PMID 29803840]; endosulfan [PMID 26615145]; lead(0) [PMID 19921347]; leflunomide [PMID 28988120]; ozone [PMID 32699268, 32845096, 35430440]; pirinixic acid [PMID 19710929]; polychlorobiphenyl [PMID 21334430]; potassium chromate [PMID 22079256]; tris(2-butoxyethyl) phosphate [PMID 29024780]; urethane [PMID 28818685]; valproic acid [PMID 29154799]; volatile organic compound [PMID 32699268].
CLASRP is in a complex with RORA.